EC 7.1.1.9: cytochrome-c oxidase (BRENDA) (part 14 of 16)

Renaturation:
- enzyme reconstituted into lipid vesicles generates membrane potential; Bacillus sp. PS3 [Hamamoto 1986]
- overview of methods for reconstitution; eukaryota [Brunori 1987b]
- proton pumping activity of cytochrome c oxidase reconstituted in phospholipid vesicles; Bos taurus [Casey 1986]
- reconstitution; Geobacillus stearothermophilus, Bacillus subtilis [De Vrij 1989, De Vrij 1986]
- reconstitution into phospholipid vesicles; Paracoccus denitrificans, Bos taurus, Cereibacter sphaeroides [Ludwig 1980, Sarti 1989, Gennis 1982]
- reconstitution into phospholipid vesicles in the presence of hydrophobic poly(vinyl alkanoate) polymers; Bos taurus [Sarti 1989]
- reconstitution into phospholipid vesicles, enzyme acts as proton pump; Thermus thermophilus [Hon-nami 1984]
- reconstitution methods; Bos taurus [Brunori 1987b]

Application:
- 100% homology among cox1 sequences from morphotype 1 (females presenting caudal tips smooth without spines) and morphotype 2 (females presenting caudal tips smooth with spines) of Filaria martis collected from beech martens, thus indicating that the shape of female posterior edge may vary among specimens; Filaria martis [Otranto 2007]
- Arabidopsis thaliana COX19 genes encode functional homologues of the yeast metal chaperone. Smaller COX19-1 isoform, but not the larger one, is able to restore growth on non-fermentable carbon sources when expressed in a yeast cox19 null mutant. Induction by biotic and abiotic stress factors may indicate a relevant role of this protein in the biogenesis of cytochrome c oxidase to replace damaged forms of the enzyme. COX19 has additional functions besides its participation in COX assembly as, for example, metal transport, detoxification, or general protection against oxidative stress; Arabidopsis thaliana [Attallah 2007]
- an assembled complex IV helps to maintain complex I (NADH-ubiquinone oxidoreductase) in mammalian cells; Mus musculus, Homo sapiens [Li 2007]
- counteracting relationship exists between the effects of withdrawal and 17beta-estradiol on the activity of COX in a subunit specific manner, which may not alter protein synthesis; Rattus norvegicus [Jung 2007]
- cytochrome c oxidase is involved in mercury reduction in Acidithiobacillus ferrooxidans cells. Levels of mercury resistance in Acidithiobacillus ferrooxidans strains correspond well with the levels of mercury resistance of cytochrome c oxidase; Acidithiobacillus ferrooxidans [Sugio 2008]
- inhibition of COX activity is rather caused by ischemia-induced modification of COX polypeptides than by inhibition of mitochondrial translation; Rattus norvegicus [Racay 2008]
- mean nucleotide variation within the Steganinae subfamily is 8.1%; Cacoxenus indagator, Gitona distigma, Acletoxenus formosus, Leucophenga maculata, Paraleucophenga invicta, Stegana furta, Stegana mehadiae [Otranto 2008]
- mean nucleotide variation within the Steganinae subfamily is 8.1%, variation within Amiota spp. is 21.8%; Amiota alboguttata, Amiota albilabris, Amiota basdeni [Otranto 2008]
- mean nucleotide variation within the Steganinae subfamily is 8.1%, with a variation within Phortica spp. of 1.6%; Phortica variegata, Phortica semivirgo, Phortica okadai [Otranto 2008]
- molecular phylogenic analysis based on COXI indicates Gobiocypris rarus belongs to Gobioninae. Comparison of DNA with cDNA shows that RNA editing phenomenon does not occur in the COXI of Gobiocypris rarus; Gobiocypris rarus [Pei 2007]
- permeabilization of the outer mitochondrial membrane during apoptosis functions not just to release cytochrome c but also to maintain it oxidized via cytochrome oxidase, thus maximizing caspase activation; Bos taurus [Borutaite 2007]
- prion protein may not be involved in regulation of cytochrome c oxidase; Mus musculus [Sakudo 2008]
- simple and rapid isolation of COX by immunocapture; Bos taurus [Murray 2007]
- the MCOX2e region is unique to unionoidean bivalve male genomes. MCOX2e is functional and is likely the result of a single insertion event that took place over 65 MYA, the predicted transmembrane helices/interhelical loops number, length and position variability likely stems from substitution-based processes rather than the typically implicated insertion/deletion events. MCOX2e has relatively high rates of evolution in its primary and secondary structures. MCOX2e displays evidence suggestive of site-specific positive selection. MCOX2e has an overall pattern of purifying selection that leads to the preservation of the transmembrane helices/interhelical loops and hydrophilic C-terminus tail sub-regions, and the more conserved C-terminus tail (relative to the transmembrane helices/interhelical loops sub-region of MCOX2e) is likely biologically active because it contains functional motifs. MCOX2e may have a novel reproductive function within unionoidean bivalves; Hamiota subangulata, Pronodularia japanensis, Lampsilis hydiana, Lampsilis ovata, Lampsilis straminea, Lemiox rimosus, Obliquaria reflexa, Obovaria olivaria, Plectomerus dombeyanus, Pleurobema sintoxia, Popenaias popeii, Ptychobranchus fasciolaris, Quadrula quadrula, Cyclonaias pustulosa, Toxolasma glans, Venustaconcha ellipsiformis, Ortmanniana ligamentina, Amblema plicata, Cyrtonaias tampicoensis, Fusconaia flava, Glebula rotundata [Chapman 2008]
- the monomeric form of Rhodobacter sphaeroides COX when reconstituted into a phospholipid bilayer is completely functionally active in its ability to perform electron transfer and proton pumping activities of the enzyme; Cereibacter sphaeroides [Cvetkov 2007]
- drug development (possibility of nonspecific peroxidation of various substances catalyzed by cytochrome oxidase via the peroxidase mechanism, which may contribute to intracellular metabolism of biologically active drugs (under conditions of cardiotoxicity) and other compounds); Bos taurus [Vygodina 2007]
- drug development (tumor necrosis factor alpha-mediated CcO inhibition leads to tissue dysoxia, which suppresses aerobic ATP production and causes a shift to the glycolytic pathway. Kinases and phosphatases involved in reversible tumor necrosis factor alpha-mediated CcO phosphorylation may be promising targets for drug development because they act on an end point of cell signaling); Mus musculus, Bos taurus [Samavati 2008]
- medicine (6W/Kg GSM 900MHz microwaves may affect brain metabolism and neuronal activity (cytochrome c oxidase activity) in rats); Rattus norvegicus [Ammari 2008]
- medicine (CO histochemistry, which reflects neuronal activity, is altered at all levels of the auditory system in Relnrl-Orl mutants (with Orleans mutation, which selectively affects cell migration, cell orientation, and to a more limited extent, cell number in the brain tissue)); Mus musculus [Hayzoun 2007]
- medicine (COX deficiency is a common cause of human mitochondrial disease); Homo sapiens [Murray 2007]
- medicine (a single injection of exogenous cytochrome c 24 h post-cecal ligation and puncture repletes mitochondrial substrate levels for up to 72 h, restores myocardial COX activity, and significantly improves survival); Mus musculus [Piel 2008]
- medicine (amyloid beta which is involved in Alzheimers disease, specifically inhibits cytochrome-c oxidase); Homo sapiens [Crouch 2005]
- medicine (antipsychotic drugs do not alter COX); Rattus norvegicus [Streck 2007]
- medicine (at therapeutic concentrations used for asthma relief, theophylline causes inhibition of the lung enzyme and decreases cellular ATP levels, suggesting a mechanism for its clinical action); Bos taurus [Lee 2005]
- medicine (cytochrome oxidase deficiency is a result of heme deficiency that may be relevant to the demyelinating phenotype of the neurodegenerative disease Friedreich's ataxia. Heme-based stimulation of ironsulfur cluster biogenesis is a rational strategy for the neurodegenerative disease Friedreich's ataxia); Homo sapiens [Napoli 2007]
- medicine (cytochrome oxidase is a metabolic target of caffeine. Stimulation of Cox activity by caffeine via blockade of A2AR signaling may be an important mechanism underlying the therapeutic benefits of caffeine in Parkinsons disease); Rattus norvegicus, Mus musculus [Jones 2008]
- medicine (evidence of secondary loss of electron transport chain function (loss of complex II-III activity) resulting from a primary electron transport chain deficiency (of complex IV), which provides a possible mechanism for the progressive nature of mitochondrial encephalomyopathies and why in some patients multiple patterns of electron transport chain deficiencies may be demonstrated); Homo sapiens [Hargreaves 2007]
- medicine (hypoxia synergises with NO from neuronal nitric oxide synthase to induce neuronal death via cytochrome oxidase inhibition causing neuronal depolarisation. Neuronal nitric oxide synthase activity sensitises the cells to hypoxic-inhibition of cytochrome oxidase); Rattus norvegicus [Jekabsone 2007]
- medicine (in HIV-associated dementia, cortical neurons demonstrate decreased respiration upon HIV-1 neurotoxin trans activator of transcription proteint treatment, consistent with inhibition of the enzyme); Rattus norvegicus [Norman 2007]
- medicine (lack of energy after traumatic brain injury caused by inhibition of CcO may be an important aspect of trauma pathology); Rattus norvegicus [Huettemann 2008]
- medicine (low prenatal Cu intake by dams is the determinant of CCO activity in cardiac mitochondria of 21-d-old offspring and may lead to the assembly of a less-than-fully active holoenzyme); Rattus norvegicus [Johnson 2008]
- medicine (mutations in various mitochondrial enzymes can result in Leigh syndrome, among them cytochrome c oxidase); Homo sapiens [Bundschuh 2009]
- medicine (myocardial CcOX impairment can underlie CO induced cardiac dysfunction); Mus musculus [Iheagwara 2007]
- medicine (protein kinase C epsilon is activated by hypoxia, which results in the activation of the mitochondrial protein CytCOx, which can protect the lens from mitochondrial damage under naturally hypoxic conditions observed in this tissue); Mus musculus [Barnett 2008]
- medicine (recovery of enhanced cytochrome-c oxidase activity may play a role in ischemic preconditioning protection); Rattus norvegicus [Guo 2007]
- medicine (relationship between the allosteric ATP-inhibition and phosphorylation of CcO subunit I, which apparently occurs in living cells, but is lost under stress (e.g. hypoxic stress)); Rattus norvegicus, Bos taurus [Helling 2008]
- medicine (simultaneous decrease in 2-deoxyglucose uptake and increase in COI mRNA expression are difficult to reconcile with the current model of basal ganglia function and suggest that the mechanisms by which high-frequency stimulation of the subthalamic nucleus exerts its clinical benefits are more complex than a simple reversal of abnormal activity in the subthalamic nucleus and its targets); Macaca fascicularis [Meissner 2007]
- medicine (the cholinesterase and monoamine oxidase inhibitor ladostigil may have a beneficial effect on cognitive deficits in Alzheimer's disease patients that have a reduction in cortical COx activity and cholinergic hypofunction); Rattus norvegicus [Luques 2007]
- medicine (the copper-enzyme cytochrome c oxidase has been indicated as a primary molecular target of mutant copper, zinc superoxide dismutase in familial amyotrophic lateral sclerosis); Mus musculus [Arciello 2010]
- nutrition (in beef muscles psoas major, longissimus lumborum, superficial semimembranosus, deep semimembranosus, and semitendinosus, comparison of cytochrome c oxidase activity, instrumental and visual colour, metmyoglobin-reducing activity, and total reducing activity. Colour stability among muscles is variable and metmyoglobin-reducing activity is more useful than total reducing activity for explaining the role of reducing activity in muscle-colour stability); Bos taurus [Seyfert 2006]

Names used:
- Aa3 terminal Oxidase; Pseudomonas putida [Ugidos 2008]
- ba3 cytochrome c oxidase; Thermus thermophilus [Du 2013]
- ba3-type cytochrome c oxidase; Thermus thermophilus [Radzi Noor 2012]
- caa3 cytochrome c oxidase; Thermus thermophilus [Noor 2013]
- caa3-type cytochrome c oxidase; Thermus thermophilus [Radzi Noor 2012]
- cbb3; Rubrivivax gelatinosus [Durand 2018]
- cbb3 cytochrome c oxidase; Pseudomonas stutzeri [Buschmann 2014]
- cbb3-2 oxidase; Pseudomonas putida [Ugidos 2008]
- cbb3-2 terminal oxidase; Pseudomonas putida [Ugidos 2008]
- cbb3-CcO; Pseudomonas stutzeri [Xie 2014, Kohlstaedt 2016, Buschmann 2014]
- cbb3-cytochrome c oxidase; Pseudomonas stutzeri [Kohlstaedt 2016]
- cbb3-type cytochrome c oxidase; Pseudomonas stutzeri [Xie 2014]
- CCO; Cereibacter sphaeroides, Bos taurus, Mus musculus, Leishmania donovani, Paracoccus denitrificans, synthetic construct, Rattus norvegicus, eukaryota, Odontotermes obesus, Drosophila melanogaster, Thermus thermophilus, Streptomyces lividans, Desmonostoc muscorum [Wang 2002, Kornblatt 2003, Takahashi 2002, Luque-Ortega 2007, Qin 2007, Pilet 2007, Liu 2007, Wiertz 2007, Samavati 2008, Johnson 2008, Helling 2008, Huettemann 2008, Collman 2009a, Collman 2009b, Collman 2009c, Koepke 2009, Ramzan 2010, Devi 2009, Ren 2010, Kim 2012, Radzi Noor 2012, Ji 2010, Muramoto 2010, Luo 2017, Hiser 2013]
- CCO; further papers [Kozuch 2013, Blomberg 2016, Hilbers 2013, Steininger 2016, Sedlak 2014, Du 2013, Soloviov 2014, Osuda 2016, Blundell 2013, Zuo 2013, Lu 2014, Liang 2017, Bhargava 2016, Shinzawa-Itoh 2019]
- CCO subunit 1; Rattus norvegicus [Johnson 2008]
- CcoM (subunit); Pseudomonas stutzeri [Kohlstaedt 2016]
- CcOX; Mus musculus, Rattus norvegicus, Bos taurus [Iheagwara 2007, Piel 2008, Leavesley 2010, Kaur 2019]
- COI; Macaca fascicularis, Penaeus monodon, Penaeus setiferus, Penaeus vannamei, Penaeus japonicus, Panulirus japonicus, Penaeus aztecus, Penaeus brasiliensis, Penaeus brevirostris, Penaeus californiensis, Penaeus notialis, Penaeus chinensis, Penaeus indicus, Penaeus merguiensis, Penaeus stylirostris, Penaeus semisulcatus, Penaeus latisulcatus, Metapenaeus ensis, Metapenaeus affinis, Metapenaeus sp., Parapenaeus longirostris, Parapenaeus fissuroides, Pleoticus muelleri, Solenocera agassizii, Solenocera crassicornis, Solenocera koelbeli [Meissner 2007, Calo-Mata 2009]
- complex IV; Saccharomyces cerevisiae, Rattus norvegicus, Bos taurus, Beta vulgaris, Nicotiana tabacum, Vitis vinifera [Braun 2009, Ramzan 2010, Vaz 2010, Wishkerman 2011]
- complex IV of the mitochondrial electron transport chain; Mus musculus [Arciello 2010]
- complex IX; Arabidopsis thaliana [Millar 2004]

References:
[Ludwig 1980] Ludwig, B. Heme aa3-type cytochrome c oxidases from bacteria (1980), Biochim. Biophys. Acta, 594, 177-189.
[Sarti 1989] Sarti, P.; Antonini, G.; Malatesta, F.; Vallone, B.; Villaschi, S.; Brunori, M.; Hider, R.C.; Hamed, K. Reconstitution of cytochrome c oxidase in phospholipid vesicles containing polyvinylic polymers (1989), Biochem. J., 257, 783-787.
[De Vrij 1989] De Vrij, W.; Heyne, R.I.; Konings, W.N. Characterization and application of a thermostable primary transport system: cytochrome c oxidase from Bacillus stearothermophilus (1989), Eur. J. Biochem., 178, 763-770.
[Brunori 1987b] Brunori, M.; Antonini, G.; Malatesta, F.; Sarti, P.; Wilson, M.T. Structure and function of cytochrome oxidase: a second look (1987), Adv. Inorg. Biochem., 7, 93-154.
[De Vrij 1986] De Vrij, W.; Poolman, B.; Konings, W.N.; Azzi, A. Purification, enzymatic properties, and reconstitution of cytochrome-c oxidase from Bacillus subtilis (1986), Methods Enzymol., 126, 159-173.
[Hamamoto 1986] Hamamoto, T.; Montal, M. Functional reconstitution of bacterial cytochrome oxidases in planar lipid bilayers (1986), Methods Enzymol., 126, 123-138.
[Casey 1986] Casey, R.P. Measurement of the H+ pumping activity of reconstituted cytochrome oxidase (1986), Methods Enzymol., 126, 13-21.
[Hon-nami 1984] Hon-nami, K.; Oshima, T. Purification and characterization of cytochrome c oxidase from Thermus thermophilus HB8 (1984), Biochemistry, 23, 454-460.
[Gennis 1982] Gennis, R.B.; Casey, R.P.; Azzi, A.; Ludwig, B. Purification and characterization of the cytochrome c oxidase from Rhodopseudomonas sphaeroides (1982), Eur. J. Biochem., 125, 189-195.
[Wang 2002] Wang, K.; Geren, L.; Zhen, Y.; Ma, L.; Ferguson-Miller, S.; Durham, B.; Millett, F. Mutants of the CuA site in cytochrome c oxidase of Rhodobacter sphaeroides: II. Rapid kinetic analysis of electron transfer (2002), Biochemistry, 41, 2298-2304.
[Kornblatt 2003] Kornblatt, J.A.; Hill, B.C.; Marden, M.C. The influence of temperature and osmolyte on the catalytic cycle of cytochrome c oxidase (2003), Eur. J. Biochem., 270, 253-260.
[Lee 2005] Lee, I.; Salomon, A.R.; Ficarro, S.; Mathes, I.; Lottspeich, F.; Grossman, L.; Hüttemann, M. cAMP-dependent tyrosine phosphorylation of subunit I inhibits cytochrome c oxidase activity (2005), J. Biol. Chem., 280, 6094-6110.
[Takahashi 2002] Takahashi, Y.; Kako, K.; Kashiwabara, S.; Takehara, A.; Inada, Y.; Arai, H.; Nakada, K.; Kodama, H.; Hayashi, J.; Baba, T.; Munekata, E. Mammalian copper chaperone Cox17p has an essential role in activation of cytochrome C oxidase and embryonic development (2002), Mol. Cell. Biol., 22, 7614-7621.
[Millar 2004] Millar, A.H.; Eubel, H.; Jansch, L.; Kruft, V.; Heazlewood, J.L.; Braun, H.P. Mitochondrial cytochrome c oxidase and succinate dehydrogenase complexes contain plant specific subunits (2004), Plant Mol. Biol., 56, 77-90.
[Seyfert 2006] Seyfert, M.; Mancini, R.A.; Hunt, M.C.; Tang, J.; Faustman, C.; Garcia, M. Color stability, reducing activity, and cytochrome c oxidase activity of five bovine muscles (2006), J. Agric. Food Chem., 54, 8919-8925.
[Crouch 2005] Crouch, P.J.; Blake, R.; Duce, J.A.; Ciccotosto, G.D.; Li, Q.X.; Barnham, K.J.; Curtain, C.C.; Cherny, R.A.; Cappai, R.; Dyrks, T.; Masters, C.L.; Trounce, I.A. Copper-dependent inhibition of human cytochrome c oxidase by a dimeric conformer of amyloid-beta1-42 (2005), J. Neurosci., 25, 672-679.
[Hargreaves 2007] Hargreaves, I.P.; Duncan, A.J.; Wu, L.; Agrawal, A.; Land, J.M.; Heales, S.J. Inhibition of mitochondrial complex IV leads to secondary loss complex II-III activity: implications for the pathogenesis and treatment of mitochondrial encephalomyopathies (2007), Mitochondrion, 7, 284-287.
[Streck 2007] Streck, E.L.; Rezin, G.T.; Barbosa, L.M.; Assis, L.C.; Grandi, E.; Quevedo, J. Effect of antipsychotics on succinate dehydrogenase and cytochrome oxidase activities in rat brain (2007), Naunyn Schmiedebergs Arch. Pharmacol., 376, 127-133.
[Guo 2007] Guo, D.; Nguyen, T.; Ogbi, M.; Tawfik, H.; Ma, G.; Yu, Q.; Caldwell, R.W.; Johnson, J.A. Protein kinase C-epsilon coimmunoprecipitates with cytochrome oxidase subunit IV and is associated with improved cytochrome-c oxidase activity and cardioprotection (2007), Am. J. Physiol. Heart Circ. Physiol., 293, H2219-H2230.
[Luque-Ortega 2007] Luque-Ortega, J.R.; Rivas, L. Miltefosine (hexadecylphosphocholine) inhibits cytochrome c oxidase in Leishmania donovani promastigotes (2007), Antimicrob. Agents Chemother., 51, 1327-1332.
[Qin 2007] Qin, L.; Mills, D.A.; Hiser, C.; Murphree, A.; Garavito, R.M.; Ferguson-Miller, S.; Hosler, J. Crystallographic location and mutational analysis of Zn and Cd inhibitory sites and role of lipidic carboxylates in rescuing proton path mutants in cytochrome c oxidase (2007), Biochemistry, 46, 6239-6248.
[Vygodina 2007] Vygodina, T.V.; Konstantinov, A.A. Peroxidase activity of mitochondrial cytochrome c oxidase (2007), Biochemistry (Moscow), 72, 1056-1064.
[Pilet 2007] Pilet, E.; Nitschke, W.; Liebl, U.; Vos, M.H. Accommodation of NO in the active site of mammalian and bacterial cytochrome c oxidase aa3 (2007), Biochim. Biophys. Acta, 1767, 387-392.
[Iheagwara 2007] Iheagwara, K.N.; Thom, S.R.; Deutschman, C.S.; Levy, R.J. Myocardial cytochrome oxidase activity is decreased following carbon monoxide exposure (2007), Biochim. Biophys. Acta, 1772, 1112-1116.
[Napoli 2007] Napoli, E.; Morin, D.; Bernhardt, R.; Buckpitt, A.; Cortopassi, G. Hemin rescues adrenodoxin, heme a and cytochrome oxidase activity in frataxin-deficient oligodendroglioma cells (2007), Biochim. Biophys. Acta, 1772, 773-780.
[Sugio 2008] Sugio, T.; Fujii, M.; Ninomiya, Y.; Kanao, T.; Negishi, A.; Takeuchi, F. Reduction of Hg2+ with reduced mammalian cytochrome c by cytochrome c oxidase purified from a mercury-resistant acidithiobacillus ferrooxidans strain, MON-1 (2008), Biosci. Biotechnol. Biochem., 72, 1756-1763.
[Murray 2007] Murray, J.; Schilling, B.; Row, R.H.; Yoo, C.B.; Gibson, B.W.; Marusich, M.F.; Capaldi, R.A. Small-scale immunopurification of cytochrome c oxidase for a high-throughput multiplexing analysis of enzyme activity and amount (2007), Biotechnol. Appl. Biochem., 48, 167-178.
[Chapman 2008] Chapman, E.G.; Piontkivska, H.; Walker, J.M.; Stewart, D.T.; Curole, J.P.; Hoeh, W.R. Extreme primary and secondary protein structure variability in the chimeric male-transmitted cytochrome c oxidase subunit II protein in freshwater mussels: evidence for an elevated amino acid substitution rate in the face of domain-specific purifying sele (2008), BMC Evol. Biol., 8, 165.
[Liu 2007] Liu, J.G.; Naruta, Y.; Tani, F. Synthetic models of the active site of cytochrome C oxidase: influence of tridentate or tetradentate copper chelates bearing a His--Tyr linkage mimic on dioxygen adduct formation by heme/Cu complexes (2007), Chemistry, 13, 6365-6378.
[Pei 2007] Pei, D.S.; Sun, Y.H.; Chen, S.P.; Wang, Y.P.; Zhu, Z.Y. Cloning and characterization of cytochrome c oxidase subunit I (COXI) in Gobiocypris rarus (2007), DNA Seq., 18, 1-8.
[Ugidos 2008] Ugidos, A.; Morales, G.; Rial, E.; Williams, H.D.; Rojo, F. The coordinate regulation of multiple terminal oxidases by the Pseudomonas putida ANR global regulator (2008), Environ. Microbiol., 10, 1690-1702.
[Meissner 2007] Meissner, W.; Guigoni, C.; Cirilli, L.; Garret, M.; Bioulac, B.H.; Gross, C.E.; Bezard, E.; Benazzouz, A. Impact of chronic subthalamic high-frequency stimulation on metabolic basal ganglia activity: a 2-deoxyglucose uptake and cytochrome oxidase mRNA study in a macaque model of Parkinsons disease (2007), Eur. J. Neurosci., 25, 1492-1500.
[Barnett 2008] Barnett, M.; Lin, D.; Akoyev, V.; Willard, L.; Takemoto, D. Protein kinase C epsilon activates lens mitochondrial cytochrome c oxidase subunit IV during hypoxia (2008), Exp. Eye Res., 86, 226-234.
[Luques 2007] Luques, L.; Shoham, S.; Weinstock, M. Chronic brain cytochrome oxidase inhibition selectively alters hippocampal cholinergic innervation and impairs memory: prevention by ladostigil (2007), Exp. Neurol., 206, 209-219.
[Li 2007] Li, Y.; DAurelio, M.; Deng, J.H.; Park, J.S.; Manfredi, G.; Hu, P.; Lu, J.; Bai, Y. An assembled complex IV maintains the stability and activity of complex I in mammalian mitochondria (2007), J. Biol. Chem., 282, 17557-17562.
[Borutaite 2007] Borutaite, V.; Brown, G.C. Mitochondrial regulation of caspase activation by cytochrome oxidase and tetramethylphenylenediamine via cytosolic cytochrome c redox state (2007), J. Biol. Chem., 282, 31124-31130.
[Wiertz 2007] Wiertz, F.G.; Richter, O.M.; Ludwig, B.; de Vries, S. Kinetic resolution of a tryptophan-radical intermediate in the reaction cycle of Paracoccus denitrificans cytochrome c oxidase (2007), J. Biol. Chem., 282, 31580-31591.
[Samavati 2008] Samavati, L.; Lee, I.; Mathes, I.; Lottspeich, F.; Huettemann, M. Tumor necrosis factor alpha inhibits oxidative phosphorylation through tyrosine phosphorylation at subunit I of cytochrome c oxidase (2008), J. Biol. Chem., 283, 21134-21144.
[Norman 2007] Norman, J.P.; Perry, S.W.; Kasischke, K.A.; Volsky, D.J.; Gelbard, H.A. HIV-1 trans activator of transcription protein elicits mitochondrial hyperpolarization and respiratory deficit, with dysregulation of complex IV and nicotinamide adenine dinucleotide homeostasis in cortical neurons (2007), J. Immunol., 178, 869-876.
[Jekabsone 2007] Jekabsone, A.; Neher, J.J.; Borutaite, V.; Brown, G.C. Nitric oxide from neuronal nitric oxide synthase sensitises neurons to hypoxia-induced death via competitive inhibition of cytochrome oxidase (2007), J. Neurochem., 103, 346-356.
[Johnson 2008] Johnson, W.T.; Anderson, C.M. Cardiac cytochrome C oxidase activity and contents of subunits 1 and 4 are altered in offspring by low prenatal copper intake by rat dams (2008), J. Nutr., 138, 1269-1273.
[Otranto 2008] Otranto, D.; Stevens, J.R.; Testini, G.; Cantacessi, C.; Maca, J. Molecular characterization and phylogenesis of Steganinae (Diptera, Drosophilidae) inferred by the mitochondrial cytochrome c oxidase subunit 1 (2008), Med. Vet. Entomol., 22, 37-47.
[Helling 2008] Helling, S.; Vogt, S.; Rhiel, A.; Ramzan, R.; Wen, L.; Marcus, K.; Kadenbach, B. Phosphorylation and kinetics of mammalian cytochrome c oxidase (2008), Mol. Cell. Proteomics, 7, 1714-1724.
[Jones 2008] Jones, F.S.; Jing, J.; Stonehouse, A.H.; Stevens, A.; Edelman, G.M. Caffeine stimulates cytochrome oxidase expression and activity in the striatum in a sexually dimorphic manner (2008), Mol. Pharmacol., 74, 673-684.
[Jung 2007] Jung, M.E.; Agarwal, R.; Simpkins, J.W. Ethanol withdrawal posttranslationally decreases the activity of cytochrome c oxidase in an estrogen reversible manner (2007), Neurosci. Lett., 416, 160-164.
[Hayzoun 2007] Hayzoun, K.; Lalonde, R.; Mariani, J.; Strazielle, C. Regional variations of cytochrome oxidase activity in the central auditory system of Relnrl-Orl (reeler) mutant mice (2007), Neurosci. Res., 58, 378-385.
[Huettemann 2008] Huettemann, M.; Lee, I.; Kreipke, C.W.; Petrov, T. Suppression of the inducible form of nitric oxide synthase prior to traumatic brain injury improves cytochrome c oxidase activity and normalizes cellular energy levels (2008), Neuroscience, 151, 148-154.
[Otranto 2007] Otranto, D.; Lia, R.P.; Cantacessi, C.; Brianti, E.; Traversa, D.; Giannetto, S. Filaria martis Gmelin 1790 (Spirurida, Filariidae) affecting beech marten (Martes foina): morphological description and molecular characterisation of the cytochrome oxidase c subunit I (2007), Parasitol. Res., 101, 877-883.
[Racay 2008] Racay, P.; Tatarkova, Z.; Drgova, A.; Kaplan, P.; Dobrota, D. Ischemia-reperfusion induces inhibition of mitochondrial protein synthesis and cytochrome C oxidase activity in rat hippocampus (2008), Physiol. Res., 58, 127-138.
[Attallah 2007] Attallah, C.V.; Welchen, E.; Pujol, C.; Bonnard, G.; Gonzalez, D.H. Characterization of Arabidopsis thaliana genes encoding functional homologues of the yeast metal chaperone Cox19p, involved in cytochrome c oxidase biogenesis (2007), Plant Mol. Biol., 65, 343-355.
[Cvetkov 2007] Cvetkov, T.L.; Prochaska, L.J. Biophysical and biochemical characterization of reconstituted and purified Rhodobacter sphaeroides cytochrome c oxidase in phospholipid vesicles sheds insight into its functional oligomeric structure (2007), Protein Expr. Purif., 56, 189-196.
[Sakudo 2008] Sakudo, A.; Taniuchi, Y.; Kobayashi, T.; Onodera, T.; Ikuta, K. Normal cytochrome C oxidase activity in prion protein gene-deficient mice (2008), Protein Pept. Lett., 15, 250-254.
[Piel 2008] Piel, D.A.; Deutschman, C.S.; Levy, R.J. Exogenous cytochrome C restores myocardial cytochrome oxidase activity into the late phase of sepsis (2008), Shock, 29, 612-616.
[Ammari 2008] Ammari, M.; Lecomte, A.; Sakly, M.; Abdelmelek, H.; de-Seze, R. Exposure to GSM 900 MHz electromagnetic fields affects cerebral cytochrome c oxidase activity (2008), Toxicology, 250, 70-74.
[Calo-Mata 2009] Calo-Mata, P.; Pascoal, A.; Fernandez-No, I.; Boehme, K.; Gallardo, J.M.; Barros-Velazquez, J. Evaluation of a novel 16S rRNA/tRNAVal mitochondrial marker for the identification and phylogenetic analysis of shrimp species belonging to the superfamily Penaeoidea (2009), Anal. Biochem., 391, 127-134.
[Collman 2009a] Collman, J.P.; Dey, A.; Barile, C.J.; Ghosh, S.; Decreau, R.A. Inhibition of electrocatalytic O(2) reduction of functional CcO models by competitive, non-competitive, and mixed inhibitors (2009), Inorg. Chem., 48, 10528-10534.
[Collman 2009b] Collman, J.P.; Ghosh, S.; Dey, A.; Decreau, R.A.; Yang, Y. Catalytic reduction of O2 by cytochrome C using a synthetic model of cytochrome C oxidase (2009), J. Am. Chem. Soc., 131, 5034-5035.
[Bundschuh 2009] Bundschuh, F.A.; Hannappel, A.; Anderka, O.; Ludwig, B. Surf1, associated with Leigh syndrome in humans, is a heme-binding protein in bacterial oxidase biogenesis (2009), J. Biol. Chem., 284, 25735-25741.
[Arciello 2010] Arciello, M.; Capo, C.R.; Cozzolino, M.; Ferri, A.; Nencini, M.; Carri, M.T.; Rossi, L. Inactivation of cytochrome c oxidase by mutant SOD1s in mouse motoneuronal NSC-34 cells is independent from copper availability but is because of nitric oxide (2010), J. Neurochem., 112, 183-192.
[Braun 2009] Braun, H.P.; Sunderhaus, S.; Boekema, E.J.; Kouril, R. Chapter 10 purification of the cytochrome C reductase/cytochrome C oxidase super complex of yeast mitochondria (2009), Methods Enzymol., 456, 183-190.
[Collman 2009c] Collman, J.P.; Dey, A.; Yang, Y.; Ghosh, S.; Decreau, R.A. O2 reduction by a functional heme/nonheme bis-iron NOR model complex (2009), Proc. Natl. Acad. Sci. USA, 106, 10528-10533.
[Koepke 2009] Koepke, J.; Olkhova, E.; Angerer, H.; Mueller, H.; Peng, G.; Michel, H. High resolution crystal structure of Paracoccus denitrificans cytochrome c oxidase: new insights into the active site and the proton transfer pathways (2009), Biochim. Biophys. Acta, 1787, 635-645.
[Ramzan 2010] Ramzan, R.; Staniek, K.; Kadenbach, B.; Vogt, S. Mitochondrial respiration and membrane potential are regulated by the allosteric ATP-inhibition of cytochrome c oxidase (2010), Biochim. Biophys. Acta, 1797, 1672-1680.
[Devi 2009] Devi, K.; Kothamasi, D. Pseudomonas fluorescens CHA0 can kill subterranean termite Odontotermes obesus by inhibiting cytochrome c oxidase of the termite respiratory chain (2009), FEMS Microbiol. Lett., 300, 195-200.
[Vaz 2010] Vaz, A.R.; Delgado-Esteban, M.; Brito, M.A.; Bolanos, J.P.; Brites, D.; Almeida, A. Bilirubin selectively inhibits cytochrome c oxidase activity and induces apoptosis in immature cortical neurons: assessment of the protective effects of glycoursodeoxycholic acid (2010), J. Neurochem., 112, 56-65.
[Wishkerman 2011] Wishkerman, A.; Greiner, S.; Ghyczy, M.; Boros, M.; Rausch, T.; Lenhart, K.; Keppler, F. Enhanced formation of methane in plant cell cultures by inhibition of cytochrome c oxidase (2011), Plant Cell Environ., 34, 457-464.
[Leavesley 2010] Leavesley, H.B.; Li, L.; Mukhopadhyay, S.; Borowitz, J.L.; Isom, G.E. Nitrite-mediated antagonism of cyanide inhibition of cytochrome c oxidase in dopamine neurons (2010), Toxicol. Sci., 115, 569-576.
[Ren 2010] Ren, J.C.; Rebrin, I.; Klichko, V.; Orr, W.C.; Sohal, R.S. Cytochrome c oxidase loses catalytic activity and structural integrity during the aging process in Drosophila melanogaster (2010), Biochem. Biophys. Res. Commun., 401, 64-68.
[Kim 2012] Kim, Y.C.; Hummer, G. Proton-pumping mechanism of cytochrome c oxidase: a kinetic master-equation approach (2012), Biochim. Biophys. Acta, 1817, 526-536.
[Radzi Noor 2012] Radzi Noor, M.; Soulimane, T. Bioenergetics at extreme temperature: Thermus thermophilus ba3- and caa3-type cytochrome c oxidases (2012), Biochim. Biophys. Acta, 1817, 638-649.
[Noor 2013] Noor, M.R.; Soulimane, T. Structure of caa3 cytochrome c oxidase - a nature-made enzyme-substrate complex (2013), Biol. Chem., 394, 579-591.
[Ji 2010] Ji, H.; Das, T.K.; Puustinen, A.; Wikstroem, M.; Yeh, S.R.; Rousseau, D.L. Modulation of the active site conformation by site-directed mutagenesis in cytochrome c oxidase from Paracoccus denitrificans (2010), J. Inorg. Biochem., 104, 318-323.
[Muramoto 2010] Muramoto, K.; Ohta, K.; Shinzawa-Itoh, K.; Kanda, K.; Taniguchi, M.; Nabekura, H.; Yamashita, E.; Tsukihara, T.; Yoshikawa, S. Bovine cytochrome c oxidase structures enable O2 reduction with minimization of reactive oxygens and provide a proton-pumping gate (2010), Proc. Natl. Acad. Sci. USA, 107, 7740-7745.
[Luo 2017] Luo, F.; Shinzawa-Itoh, K.; Hagimoto, K.; Shimada, A.; Shimada, S.; Yamashita, E.; Yoshikawa, S.; Tsukihara, T. Structure of bovine cytochrome c oxidase crystallized at a neutral pH using a fluorinated detergent (2017), Acta Crystallogr. Sect. F, 73, 416-422 .
[Hiser 2013] Hiser, C.; Buhrow, L.; Liu, J.; Kuhn, L.; Ferguson-Miller, S. A conserved amphipathic ligand binding region influences K-path-dependent activity of cytochrome C oxidase (2013), Biochemistry, 52, 1385-1396 .
[Kozuch 2013] Kozuch, J.; von der Hocht, I.; Hilbers, F.; Michel, H.; Weidinger, I.M. Resonance Raman characterization of the ammonia-generated oxo intermediate of cytochrome c oxidase from Paracoccus denitrificans (2013), Biochemistry, 52, 6197-6202 .
[Blomberg 2016] Blomberg, M.R. Mechanism of oxygen reduction in cytochrome c oxidase and the role of the active site tyrosine (2016), Biochemistry, 55, 489-500 .
[Hilbers 2013] Hilbers, F.; Von Der Hocht, I.; Ludwig, B.; Michel, H. True wild type and recombinant wild type cytochrome c oxidase from Paracoccus denitrificans show a 20-fold difference in their catalase activity (2013), Biochim. Biophys. Acta, 1827, 319-327 .
[Steininger 2016] Steininger, C.; Reiner-Rozman, C.; Schwaighofer, A.; Knoll, W.; Naumann, R.L. Kinetics of cytochrome c oxidase from R. sphaeroides initiated by direct electron transfer followed by tr-SEIRAS (2016), Bioelectrochemistry, 112, 1-8 .
[Sedlak 2014] Sedlak, E.; Varhac, R.; Musatov, A.; Robinson, N.C. The kinetic stability of cytochrome C oxidase effect of bound phospholipid and dimerization (2014), Biophys. J., 107, 2941-2949 .
[Du 2013] Du, W.G.; Noodleman, L. Density functional study for the bridged dinuclear center based on a high-resolution X-ray crystal structure of ba3 cytochrome c oxidase from Thermus thermophilus (2013), Inorg. Chem., 52, 14072-14088 .
[Xie 2014] Xie, H.; Buschmann, S.; Langer, J.D.; Ludwig, B.; Michel, H. Biochemical and biophysical characterization of the two isoforms of cbb3-type cytochrome c oxidase from Pseudomonas stutzeri (2014), J. Bacteriol., 196, 472-482 .
[Soloviov 2014] Soloviov, M.; Meuwly, M. CO-dynamics in the active site of cytochrome c oxidase (2014), J. Chem. Phys., 140, 145101 .
[Kohlstaedt 2016] Kohlstaedt, M.; Buschmann, S.; Xie, H.; Resemann, A.; Warkentin, E.; Langer, J.D.; Michel, H. Identification and characterization of the novel subunit CcoM in the cbb3-cytochrome c oxidase from Pseudomonas stutzeri ZoBell (2016), mBio, 7, e01921-15 .
[Osuda 2016] Osuda, Y.; Shinzawa-Itoh, K.; Tani, K.; Maeda, S.; Yoshikawa, S.; Tsukihara, T.; Gerle, C. Two-dimensional crystallization of monomeric bovine cytochrome c oxidase with bound cytochrome c in reconstituted lipid membranes (2016), Microscopy, 65, 263-267 .
[Blundell 2013] Blundell, K.L.; Wilson, M.T.; Svistunenko, D.A.; Vijgenboom, E.; Worrall, J.A. Morphological development and cytochrome c oxidase activity in Streptomyces lividans are dependent on the action of a copper bound Sco protein (2013), Open Biology, 3, 120163 .
[Zuo 2013] Zuo, X.; Dong, D.; Sun, M.; Xie, H.; Kang, Y.J. Homocysteine restricts copper availability leading to suppression of cytochrome C oxidase activity in phenylephrine-treated cardiomyocytes (2013), PLoS ONE, 8, e67549 .
[Lu 2014] Lu, J.; Gunner, M.R. Characterizing the proton loading site in cytochrome c oxidase (2014), Proc. Natl. Acad. Sci. USA, 111, 12414-12419 .
[Liang 2017] Liang, R.; Swanson, J.M.J.; Wikstroem, M.; Voth, G.A. Understanding the essential proton-pumping kinetic gates and decoupling mutations in cytochrome c oxidase (2017), Proc. Natl. Acad. Sci. USA, 114, 5924-5929 .
[Buschmann 2014] Buschmann, S.; Richers, S.; Ermler, U.; Michel, H. A decade of crystallization drops crystallization of the cbb3 cytochrome c oxidase from Pseudomonas stutzeri (2014), Protein Sci., 23, 411-422 .
[Bhargava 2016] Bhargava, S.; Chouhan, S. Diazotrophic specific cytochrome c oxidase required to overcome light stress in the cyanobacterium Nostoc muscorum (2016), World J. Microbiol. Biotechnol., 32, 2-2 .
[Kaur 2019] Kaur, H.; Singh, P. Rationally designed molecules for resurgence of cyanide mitigated cytochrome c oxidase activity (2019), Bioorg. Chem., 82, 229-240 .
[Durand 2018] Durand, A.; Bourbon, M.L.; Steunou, A.S.; Khalfaoui-Hassani, B.; Legrand, C.; Guitton, A.; Astier, C.; Ouchane, S. Biogenesis of the bacterial cbb3 cytochrome c oxidase Active subcomplexes support a sequential assembly model (2018), J. Biol. Chem., 293, 808-818 .
[Shinzawa-Itoh 2019] Shinzawa-Itoh, K.; Sugimura, T.; Misaki, T.; Tadehara, Y.; Yamamoto, S.; Hanada, M.; Yano, N.; Nakagawa, T.; Uene, S.; Yamada, T.; Aoyama, H.; Yamashita, E.; Tsukihara, T.; Yoshikawa, S.; Muramoto, K. Monomeric structure of an active form of bovine cytochrome c oxidase (2019), Proc. Natl. Acad. Sci. USA, 116, 19945-19951 .